Possible Homo sapiens genes, matched automatically to the figure's text: PDCD1, STAT3, CD274, CD8A, CD8B

Caption: Scheme of a proposed pathway causing increased efficacy of immune checkpoint blockade in obese patients. Leptin binds to its receptor (Ob-R) on CD8+ T-cells and causes the activation (via phosphorylation) of the transcription factor STAT3. STAT3 triggers the transcription of the PD-1 gene and subsequent expression of the PD-1 protein on the cell surface. Higher PD-1 levels are correlated with increased exhaustion (activation by PD-L1 reduces T-cell proliferation, survival, and production of cytokines). However, increased PD-1 expression facilitates greater success of anti-PD-1 therapy, leading to increased overall survival in obese patients.
Paper: The Effects of Obesity on Anti-Cancer Immunity and Cancer Immunotherapy. Matthew J. Woodall, et al. Cancers (Basel). 2020 May;12(5):1230. PMC7281442, F2
Pathway figure: Scheme of a proposed pathway causing increased efficacy of immune checkpoint blockade in obese patients
